Relations of Homo sapiens UNK in PhosphoSitePlus, through Pathway Commons

UNK has its phosphorylation controlled by MTOR [PMID 23749302, 36509146].